Caption: A simplified scheme of APP proteolytic processing and the origin of Aβ plaques. APP is a type I transmembrane receptor that contains Aβ peptide within its sequence. α-secretases such as ADAM10/17 cleave APP inside the Aβ peptide, which is disrupting, and produces soluble, secreted sAPPα fragment. sAPPα is neuroprotective, and thus this cleavage is called non-amyloidogenic pathway. The C83 peptide can be further cleaved by γ-secretase producing soluble P3 peptide. In contrast, APP can be cleaved by β-secretase, for example BACE1, creating a cytotoxic, soluble sAPPβ. The proteolysis by β-secretase exposes Aβ peptide, which is further cleaved by γ-secretase. This cleavage results in the release of Aβ monomers into the extracellular space, where they can further polymerize forming Aβ oligomers, and later Aβ plaques. This pathway is neurotoxic and is called amyloidogenic pathway
Paper: Finding memo: versatile interactions of the VPS10p-Domain receptors in Alzheimer’s disease. Alena Salasova, et al. Mol Neurodegener. 2022;17:74. PMC9673319, F1
Pathway figure: Finding memo: versatile interactions of the VPS10p-Domain receptors in Alzheimer’s disease
